Pyridoxal 5'-phosphate synthase subunit PdxT (gene PDXT, UniProt Q83GK3, HMDBP13266); also called Pdx2, Pyridoxal 5'-phosphate synthase glutaminase subunit

Organism: Tropheryma whipplei str. Twist
EC: 4.3.3.6, 3.5.1.2
Specific function: Catalyzes the hydrolysis of glutamine to glutamate and ammonia as part of the biosynthesis of pyridoxal 5'-phosphate. The resulting ammonia molecule is channeled to the active site of PdxS.
Domains: SNO (PF01174)

Pathways
Biosynthesis of cofactors (map01240); pyridoxal 5'-phosphate biosynthesis; Vitamin B6 metabolism (map00750)

Gene Ontology
Biological process: glutamine catabolic process; pyridoxal phosphate biosynthetic process
Molecular function: glutaminase activity; pyridoxal 5'-phosphate synthase (glutamine hydrolysing) activity

References
PMID 12902375